Pathway: pectin degradation
Organism: Aspergillus fischeri (strain ATCC 1020 / DSM 3700 / CBS 544.65 / FGSC A1164 / JCM 1740 / NRRL 181 / WB 181) (Neosartorya fischeri)

Class: Glycan metabolism

Sub-pathway: 2-dehydro-3-deoxy-D-gluconate from pectin
Step 1 of 5: Probable pectinesterase A, gene pmeA, UniProt A1DBT4, EC 3.1.1.11
  [(1->4)-alpha-D-galacturonosyl methyl ester](n) + n H2O = [(1->4)-alpha-D-galacturonosyl](n) + n methanol + n H(+) [RHEA:22380]
  Location: Secreted
